MNXR177537: 3-oxo-palmitoyl-[acyl-carrier protein] synthase

Reaction: malonyl-CoA (MNXM1106093) + O-(S-tetradecanoylpantetheine-4'-phosphoryl)-L-serine residue (MNXM728549) = CO2 (MNXM13) + CoA (MNXM727276) + 3-oxohexadecanoyl-acp (MNXM728603)
Not balanced or not checked.
EC numbers: 2.3.1.41 (beta-ketoacyl-[acyl-carrier-protein] synthase I)

The same reaction in each source database:
- ModelSEED rxn25742 (3-oxo-palmitoyl-[acyl-carrier protein] synthase; RXN-9654.c): H+ + Malonyl-CoA + Myristoyl-ACPs = CoA + CO2 + 3-oxohexadecanoyl-acp
- ModelSEED rxn38506 (3-oxo-palmitoyl-[acyl-carrier protein] synthase; RXN-9654.e): H+ + Malonyl-CoA + Myristoyl-ACPs = CoA + CO2 + 3-oxohexadecanoyl-acp
